MNXR168348: reaction in the MetaNetX namespace

Reaction: oxidized [electron-transfer flavoprotein] + pentanoyl-CoA = reduced [electron-transfer flavoprotein] + (2E)-pentenoyl-CoA
Not balanced or not checked.

The same reaction in each source database:
- Rhea 43456: pentanoyl-CoA + oxidized [electron-transfer flavoprotein] + H(+) = (2E)-pentenoyl-CoA + reduced [electron-transfer flavoprotein]
